Organism: Mus musculus
Source: miRTarBase
Content: experimentally tested microRNA to target interactions; genes are those of the organism named

Repressed targets with strong evidence (1):
- Ppargc1a (peroxisome proliferative activated receptor, gamma, coactivator 1 alpha): Luciferase reporter assay, qRT-PCR, Western blot; PMID 27432632

Weak evidence from HITS-CLIP, PMID 21258322 (9):
- Agtrap (angiotensin II, type I receptor-associated protein)
- Ascl4 (achaete-scute family bHLH transcription factor 4)
- Ncam1 (neural cell adhesion molecule 1)
- Rhbdl2 (rhomboid like 2)
- Syt11 (synaptotagmin XI)
- Tmod1 (tropomodulin 1)
- Tns4 (tensin 4)
- Trim71 (tripartite motif-containing 71)
- Ubxn8 (UBX domain protein 8)

Weak evidence from HITS-CLIP, PMID 23142080 (1):
- 1700001K19Rik (RIKEN cDNA 1700001K19 gene)

Weak evidence from HITS-CLIP, PMID 23597149 (2):
- Slc25a12 (solute carrier family 25 (mitochondrial carrier, Aralar), member 12)
- Zfand2a (zinc finger, AN1-type domain 2A)

Weak evidence from HITS-CLIP, PMID 25083871 (2):
- Pten (phosphatase and tensin homolog)
- Klhl23 (kelch-like 23)

microRNA: mmu-miR-696
